# Hexosaminidase D (gene HEXDC, UniProt Q8WVB3, HMDBP11780); also called Beta-N-acetylhexosaminidase, Beta-hexosaminidase D, Hexosaminidase domain-containing protein, N-acetyl-beta-galactosaminidase

Organism: Homo sapiens
EC: 3.2.1.52
Specific function: Has hexosaminidase activity.

## Reactions
reaction R09323 (experimental data)

## Associated metabolites
Water; N-Acetyl-D-glucosamine

## Pathways
Other glycan degradation (map00511)

## Gene Ontology
Biological process: carbohydrate metabolic process
Cellular component: cytoplasm; nucleus
Molecular function: beta-N-acetylhexosaminidase activity; cation binding